MNXR163751: dimethylallyl-diphosphate:nonaflavuxanthin dimethylallyltransferase (hydrating, flavuxanthin-forming)

Reaction: Reduced acceptor + diphosphate + (2E,5R,8E,10E,12E,14E,16E,18E,20E,22E,24E,26E,28E,32R,34E)-2,8,12,16,21,25,29,35-Octamethyl-5,32-bis(prop-1-en-2-yl)hexatriaconta-2,8,10,12,14,16,18,20,22,24,26,28,34-tridecaene-1,36-diol = dimethylallyl diphosphate + Nonaflavuxanthin + Acceptor + H2O
Not balanced or not checked.
Compounds:
- Reduced acceptor (MNXM1102419; keggC:C00030)
- diphosphate (MNXM11; chebi:33019), HO7P2, charge -3, SMILES [H]OP(=O)([O-])OP(=O)([O-])[O-]
- (2E,5R,8E,10E,12E,14E,16E,18E,20E,22E,24E,26E,28E,32R,34E)-2,8,12,16,21,25,29,35-Octamethyl-5,32-bis(prop-1-en-2-yl)hexatriaconta-2,8,10,12,14,16,18,20,22,24,26,28,34-tridecaene-1,36-diol (MNXM814728; chebi:181406), C50H72O2, charge 0, SMILES C=C(C)[C@@H](C/C=C(\C)CO)CC/C(C)=C/C=C/C(C)=C/C=C/C(C)=C/C=C/C=C(C)/C=C/C=C(C)/C=C/C=C(\C)CC[C@H](C/C=C(\C)CO)C(=C)C
- dimethylallyl diphosphate (MNXM132; chebi:57623), C5H9O7P2, charge -3, SMILES CC(C)=CCOP(=O)([O-])OP(=O)([O-])[O-]
- Nonaflavuxanthin (MNXM814727; keggC:C22056), C45H64O, charge 0, SMILES C=C(C)[C@@H](C/C=C(\C)CO)CC/C(C)=C/C=C/C(C)=C/C=C/C(C)=C/C=C/C=C(C)/C=C/C=C(C)/C=C/C=C(\C)CCC=C(C)C
- Acceptor (MNXM8975; keggC:C00028)
- H2O (WATER; mnx:WATER), H2O, charge 0, SMILES [H]O[H]
EC numbers: 2.5.1.149 (lycopene elongase/hydratase (flavuxanthin-forming))

The same reaction in each source database:
- KEGG R12284 (dimethylallyl-diphosphate:nonaflavuxanthin dimethylallyltransferase (hydrating, flavuxanthin-forming)): Dimethylallyl diphosphate + Nonaflavuxanthin + Acceptor + H2O <=> Flavuxanthin + Reduced acceptor + Diphosphate
